RPS21: innate immunity interactions
Curated in InnateDB. Organism: Homo sapiens.

RPSA interacts with RPS21 (physical association). two hybrid, PMID 10079194